A compound

Properties:
* Formula: C22H34O3
* Exact mass: 346.2508
* Mol weight: 346.50

Classification:
* Lipids > PK  Polyketides > PK15 Phenolic lipids > PK1504 Anacardic acids and derivatives

Name of this compound: Ginkgoic acid
KEGG compound C10794
Also called: Ginkgolic acid

Cross-references:
* CAS: 22910-60-7
* PubChem: 12977
* ChEBI: 193466 5354
* LIPIDMAPS: LMPK15040003
* KNApSAcK: C00002651
* NIKKAJI: J15.322B
